Compound: (S)-Norlaudanine
KEGG compound C21630

## Properties
  Formula: C19H23NO4
  Exact mass: 329.1627
  Mol weight: 329.39

## Reactions
  (S)-Norreticuline + S-Adenosyl-L-methionine <=> (S)-Norlaudanine + S-Adenosyl-L-homocysteine (R11731, EC 2.1.1.-)
  (S)-Norlaudanine + S-Adenosyl-L-methionine <=> (S)-Tetrahydropapaverine + S-Adenosyl-L-homocysteine (R11740)

## Pathways
  Isoquinoline alkaloid biosynthesis (map00950)
  Biosynthesis of secondary metabolites (map01110)

## Cross-references
  PubChem: 340650293
  ChEBI: 176946
